Lithium
Rattus norvegicus, Comparative Toxicogenomics Database, MeSH D008094

Lithium results in increased expression of protein:
- Actb, Actr3, Adk, Anxa4, Anxa5, Aprt, Atp1a1, Atp5f1b, Atp5f1d, Ca2, Cdh1, Cfl1, Ckb, Cox5a, Cox5b, Ctsd, Dynlrb1, Ech1, Eef1a1, Eif3k, Etfb, Ftl1, Ganab, Gsk3a, Gsk3b, Gstm1, Gstp1, Hprt1, Hsd17b10, Hspa1b, Hspa9, Lmna, Mapk1, Mapk8, Mapk9, Nme2, Nsfl1c, Pdcd6, Pdia3, Pebp1, Pgam1, Phb1, Pls3, Ppia, Prdx5, Psmb1, Psmb9, Psmd13, Psmd8, Psme2, Ran, Sod1, Srcin1, Stip1, Tkt, Tmx4, Tpi1, Uck1, Uqcrfs1, Vps29, Ywhae (PMID 18296634)
- Calr, Hsp90b1, Hspa5 (PMID 16236328)
- Ezr, Hsd11b2 (PMID 15687245)
- Lef1, Pax8 (PMID 17329570)
- Slc12a1, Slc9a3 (PMID 10966935)
- Abcb1b (PMID 19570321)
- Aqp2 (PMID 19244398)
- Aqp6 (PMID 11097619)
- Avp (PMID 3976404)
- Bag1 (PMID 15872096)
- Bcl2 (PMID 10762662)
- Bdnf (PMID 17442489)
- Camk4 (PMID 19711354)
- Camkk2 (PMID 19289156)
- Ctnnb1 (PMID 12942141)
- Fos (PMID 11739594)
- Il4 (PMID 20455018)
- Npy (PMID 17572454)
- Ntf3 (PMID 17512948)
- Pth (PMID 8840263)
- Slit2 (PMID 20153733)
- Vegfa (PMID 17533168)

Lithium results in increased expression of mRNA:
- Bub1b, Ccnb2, Cdca3, Ect2, Kif20a, Kif23, Kifc1, Mki67, Racgap1, Spc25, Top2a, Ttk, Ube2c, Uhrf1 (PMID 21711903)
- Gsta4, Gstm1, Gstm3, Gstm5 (PMID 18082333)
- Bcl2, Birc5, Vegfa (PMID 16288908)
- Calr, Hsp90b1, Hspa5 (PMID 16236328)
- Ezr, Hsd11b2 (PMID 15687245)
- Abcb1b (PMID 19570321)
- Aqp6 (PMID 11097619)
- Bag1 (PMID 15872096)
- Bdnf (PMID 9073163)
- Camk4 (PMID 19711354)
- Gsk3b (PMID 19359144)
- Nos1 (PMID 11087959)
- Npy (PMID 17572454)
- Nudt4 (PMID 11331144)
- Oxt (PMID 11739594)
- P2ry4 (PMID 19244398)
- Slc12a1 (PMID 12472779)

Lithium results in decreased expression of protein:
- Aldh1a3, Anxa2, Calm2, Cryab, Galm, Got2, Hspa1l, Myl6, S100a4, S100a6, Tpm1, Ywhaq (PMID 18296634)
- Aqp2, Aqp3 (PMID 10966935)
- Gria1, Gria2 (PMID 18171924)
- Pde4a, Pde4b (PMID 20222156)
- Cdkn1b (PMID 15687245)
- Drd2 (PMID 16478526)
- Gja1 (PMID 18585900)
- Reln (PMID 19359144)
- Slit2 (PMID 20153733)
- Tjp1 (PMID 17533168)

Lithium results in decreased expression of mRNA:
- Aqp2 (PMID 12472779)
- Atp1a1 (PMID 15153756)
- Bdnf (PMID 21220416)
- Cd151 (PMID 11682256)
- Cdkn1b (PMID 15687245)
- Ctnnb1 (PMID 12942141)
- Pde8b (PMID 20222156)
- Reln (PMID 19359144)
- Slco1a4 (PMID 19570321)

Lithium affects the expression of protein:
- Scnn1d, Scnn1g (PMID 12928314)
- Avp (PMID 2454589)

Lithium results in increased phosphorylation of protein:
- Gsk3b, Mapk1, Mapk8 (PMID 18296634)

Lithium results in decreased activity of protein:
- Casp3 (PMID 15581403)
- Gsk3b (PMID 16288908)

Lithium affects the localization of protein:
- Ctnnb1 (PMID 18296634)
- Sparcl1 (PMID 18488994)

Lithium results in increased expression of:
- Bcl2 (PMID 15581403)

Lithium results in increased activity of protein:
- Gpd1 (PMID 3224025)

Lithium results in decreased phosphorylation of protein:
- Gsk3b (PMID 25433145)

Lithium results in increased secretion of protein:
- Oxt (PMID 11739594)

Interactions in context:
- Lithium inhibits the reaction [Methamphetamine results in decreased expression of AANAT mRNA] (PMID 19149911)
- Lithium inhibits the reaction [Methamphetamine results in increased expression of ACSL5 mRNA] (PMID 19149911)
- Lithium inhibits the reaction [APP protein alternative form results in decreased expression of BCL2 protein] (PMID 10762662)
- [Aldosterone co-treated with Lithium] affects the expression of AQP2 protein (PMID 16159898)
- Hydrochlorothiazide inhibits the reaction [Lithium results in decreased expression of AQP2 protein] (PMID 15504936)
- [Spironolactone co-treated with Lithium] affects the expression of AQP2 protein (PMID 16159898)
- Lithium inhibits the reaction [Methamphetamine results in increased expression of ARG2 mRNA] (PMID 19149911)
- [Lithium co-treated with Pilocarpine] results in decreased expression of ATF2 protein (PMID 19430551)
- Lithium inhibits the reaction [Methamphetamine results in decreased expression of ATP2A2 mRNA] (PMID 19149911)
- Chlorpromazine inhibits the reaction [Lithium results in increased expression of AVP protein] (PMID 3976404)
- Lithium inhibits the reaction [Cadmium results in increased expression of BAX protein] (PMID 20455018)
- Lithium inhibits the reaction [Methamphetamine results in increased expression of BAX protein] (PMID 19149911)
- Lithium inhibits the reaction [Morphine results in increased expression of BAX mRNA] (PMID 18976035)
- Lithium inhibits the reaction [Cadmium results in decreased expression of BCL2 protein] (PMID 20455018)
- Lithium inhibits the reaction [Methamphetamine results in decreased expression of BCL2 protein] (PMID 19149911)
- Lithium inhibits the reaction [Morphine results in decreased expression of BCL2 mRNA] (PMID 18976035)
- Diazepam inhibits the reaction [Lithium results in increased expression of BDNF mRNA] (PMID 9073163)
- Lithium inhibits the reaction [Dextroamphetamine results in decreased expression of BDNF protein] (PMID 16460767)
- Lithium inhibits the reaction [Ouabain results in decreased expression of BDNF protein] (PMID 19954800)
- Edaravone inhibits the reaction [[Pilocarpine co-treated with Lithium] results in increased expression of CASP12 protein] (PMID 21429313)
- [Pilocarpine co-treated with Lithium] results in increased expression of CASP12 mRNA (PMID 21429313)
- [Pilocarpine co-treated with Lithium] results in increased expression of CASP12 protein (PMID 21429313)
- Lithium inhibits the reaction [Cadmium results in increased expression of CASP3 protein] (PMID 20455018)
- Lithium inhibits the reaction [Colchicine results in increased activity of CASP3 protein] (PMID 15005753)
- Lithium inhibits the reaction [Ketamine results in increased cleavage of CASP3 protein] (PMID 40024338)
- [Pilocarpine co-treated with Lithium] results in increased activity of CASP3 protein (PMID 20149694)
- Tacrolimus inhibits the reaction [[Lithium co-treated with Pilocarpine] results in increased activity of CASP3 protein] (PMID 20149694)
- Lithium inhibits the reaction [Methamphetamine results in increased expression of CASP4 mRNA] (PMID 19149911)
- Lithium inhibits the reaction [Ouabain results in decreased activity of CAT protein] (PMID 20627318)
- Lithium inhibits the reaction [Methamphetamine results in decreased expression of CCNA1 mRNA] (PMID 19149911)
- Lithium inhibits the reaction [Methamphetamine results in decreased expression of CCND1 mRNA] (PMID 19149911)
- Lithium inhibits the reaction [Ketamine results in decreased phosphorylation of CREB1 protein] (PMID 40024338)
- Lithium inhibits the reaction [Dextroamphetamine results in decreased activity of CS protein] (PMID 17367908)
- Lithium inhibits the reaction [Ketamine results in decreased expression of CTNNB1 protein] (PMID 40024338)
- Lithium inhibits the reaction [Methamphetamine results in increased expression of CTNNB1 mRNA] (PMID 19149911)
- Lithium results in increased expression of and affects the localization of CTNNB1 protein (PMID 16288908)
- Lithium inhibits the reaction [Methamphetamine results in decreased expression of DDX21 mRNA] (PMID 19149911)
- Lithium inhibits the reaction [Ketamine results in decreased expression of DISC1 protein] (PMID 40024338)
- Lithium inhibits the reaction [Ketamine results in decreased expression of DLG4 protein] (PMID 40024338)
- Lithium promotes the reaction [Pilocarpine results in increased expression of FOS mRNA] (PMID 7984056)
- [Pilocarpine co-treated with Lithium] results in increased expression of FOS protein (PMID 8511714)
- Lithium inhibits the reaction [Cadmium results in decreased expression of FSHB protein] (PMID 20455018)
- Lithium inhibits the reaction [Methamphetamine results in increased expression of GABPA mRNA] (PMID 19149911)
- [Lithium co-treated with Pilocarpine] results in increased expression of GDNF protein (PMID 12914250)
- Lithium inhibits the reaction [Methamphetamine results in decreased expression of GLS mRNA] (PMID 19149911)
- Lithium inhibits the reaction [Methamphetamine results in decreased expression of GOT2 mRNA] (PMID 19149911)
- Lithium inhibits the reaction [Methamphetamine results in decreased expression of GPT mRNA] (PMID 19149911)
- [Lithium co-treated with Pilocarpine] results in increased expression of GRIA2 mRNA (PMID 16819974)
- [Lithium co-treated with Pilocarpine] results in decreased expression of GRIA3 mRNA (PMID 16819974)
- [Lithium co-treated with Pilocarpine] results in increased expression of GRIK2 mRNA (PMID 16819974)
- [Lithium co-treated with Pilocarpine] results in decreased expression of GRIK5 mRNA (PMID 16819974)
- [Lithium co-treated with Pilocarpine] results in increased phosphorylation of GRIN2A protein (PMID 16600505)
- [Lithium co-treated with Pilocarpine] results in increased phosphorylation of GRIN2B protein (PMID 16600505)
- Lithium inhibits the reaction [Ketamine results in decreased phosphorylation of GSK3B protein] (PMID 40024338)
- Lithium results in increased phosphorylation of and results in decreased activity of GSK3B protein (PMID 15950778, 21711903)
- Lithium inhibits the reaction [Methamphetamine results in decreased expression of GSTA3 mRNA] (PMID 19149911)
- Edaravone promotes the reaction [[Pilocarpine co-treated with Lithium] results in increased expression of HSPA5 protein] (PMID 21429313)
- [Pilocarpine co-treated with Lithium] results in increased expression of HSPA5 mRNA (PMID 21429313)
- [Pilocarpine co-treated with Lithium] results in increased expression of HSPA5 protein (PMID 21429313)
- Lithium inhibits the reaction [Methamphetamine results in increased expression of HSPA9 mRNA] (PMID 19149911)
- Lithium inhibits the reaction [Cadmium results in decreased expression of IL4 protein] (PMID 20455018)
- [Lithium co-treated with Pilocarpine] results in increased expression of JUN protein (PMID 19430551)
- Lithium promotes the reaction [Pilocarpine results in increased expression of JUN mRNA] (PMID 7984056)
- Lithium promotes the reaction [Pilocarpine results in increased expression of JUNB mRNA] (PMID 7984056)
- Lithium inhibits the reaction [Cadmium results in decreased expression of LHB protein] (PMID 20455018)
- Lithium inhibits the reaction [Ketamine results in decreased phosphorylation of MAPK1 protein] (PMID 40024338)
- Lithium inhibits the reaction [Ketamine results in decreased phosphorylation of MAPK3 protein] (PMID 40024338)
- Acetylcysteine inhibits the reaction [[Lithium Carbonate results in increased abundance of Lithium] which results in increased expression of MIR21 mRNA] (PMID 31928237)
- [Lithium Carbonate results in increased abundance of Lithium] which results in increased expression of MIR21 mRNA (PMID 31928237)
- Acetylcysteine inhibits the reaction [[Lithium Carbonate results in increased abundance of Lithium] which results in increased expression of MIR29B1 mRNA] (PMID 31928237)
- [Lithium Carbonate results in increased abundance of Lithium] which results in increased expression of MIR29B1 mRNA (PMID 31928237)
- Lithium inhibits the reaction [Methamphetamine results in increased expression of MRPL18 mRNA] (PMID 19149911)
- Lithium inhibits the reaction [Methamphetamine results in increased expression of MRPL53 mRNA] (PMID 19149911)
- [Pilocarpine co-treated with Lithium] results in increased expression of NOS1 protein (PMID 20149694)
- Tacrolimus inhibits the reaction [[Lithium co-treated with Pilocarpine] results in increased expression of NOS1 protein] (PMID 20149694)
- [Pilocarpine co-treated with Lithium] results in increased expression of NOS2 protein (PMID 20149694)
- Tacrolimus inhibits the reaction [[Lithium co-treated with Pilocarpine] results in increased expression of NOS2 protein] (PMID 20149694)
- Acetylcysteine inhibits the reaction [[Lithium Carbonate results in increased abundance of Lithium] which results in increased expression of NOS3 protein] (PMID 31928237)
- [Lithium Carbonate results in increased abundance of Lithium] which results in increased expression of NOS3 protein (PMID 31928237)
- Lithium inhibits the reaction [Dexamethasone affects the localization of and results in increased activity of NR3C1 protein] (PMID 15872096)
- Lithium inhibits the reaction [Amphetamine affects the expression of NTF3 protein] (PMID 17512948)
- Lithium inhibits the reaction [Methamphetamine results in increased expression of PRKCE mRNA] (PMID 19149911)
- Lithium inhibits the reaction [Cadmium results in increased expression of PRL protein] (PMID 20455018)
- [Lithium co-treated with Pilocarpine] results in increased activity of PTK2B protein (PMID 16600505)
- Lithium inhibits the reaction [Methamphetamine results in decreased expression of QARS1 mRNA] (PMID 19149911)
- [Lithium co-treated with Pilocarpine] results in increased expression of RET protein (PMID 12914250)
- Lithium inhibits the reaction [SLC13A2 protein results in increased uptake of Citric Acid] (PMID 12826022)
- Lithium inhibits the reaction [Rotenone results in increased expression of and results in increased phosphorylation of SNCA protein] (PMID 25433145)
- Lithium inhibits the reaction [Cadmium results in decreased expression of SOD1 protein] (PMID 20455018)
- [Lithium co-treated with Pilocarpine] results in increased activity of SRC protein (PMID 16600505)
- Dizocilpine Maleate inhibits the reaction [[Lithium co-treated with Pilocarpine] results in increased expression of TAC1 protein modified form] (PMID 11074153)
- [Pilocarpine co-treated with Lithium] results in increased expression of TAC1 mRNA (PMID 11074153)
- [Pilocarpine co-treated with Lithium] results in increased expression of TAC1 protein modified form (PMID 11074153)
- Lithium inhibits the reaction [Methamphetamine results in decreased expression of TH protein] (PMID 19149911)
- Lithium inhibits the reaction [Cadmium results in increased expression of TNF protein] (PMID 20455018)
- Acetylcysteine inhibits the reaction [[Lithium Carbonate results in increased abundance of Lithium] which results in increased expression of TNNI3 protein] (PMID 31928237)
- [Lithium Carbonate results in increased abundance of Lithium] which results in increased expression of TNNI3 protein (PMID 31928237)

Effects on cell and tissue processes:
- Acetylcysteine inhibits the reaction [[Lithium Carbonate results in increased abundance of Lithium] which results in increased apoptotic chromosome condensation], in Myocardium (PMID 31928237)
- [Lithium Carbonate results in increased abundance of Lithium] which results in increased apoptotic chromosome condensation, in Myocardium (PMID 31928237)
- Ethacrynic Acid inhibits the reaction [Lithium inhibits the reaction [Hydrogen Peroxide results in increased apoptotic DNA fragmentation]], in Cerebral Cortex, Cells, Cultured (PMID 18082333)
- Lithium inhibits the reaction [[Colchicine results in increased activity of CASP3 protein] which results in increased apoptotic DNA fragmentation], in Cerebellum, Neurons, Cells, Cultured (PMID 15005753)
- Lithium inhibits the reaction [Colchicine results in increased apoptotic DNA fragmentation], in Cerebellum, Neurons, Cells, Cultured (PMID 15005753)
- Lithium inhibits the reaction [Hydrogen Peroxide results in increased apoptotic DNA fragmentation], in Cerebral Cortex, Cells, Cultured (PMID 18082333)
- Lithium results in increased apoptotic DNA fragmentation, in Cerebellum, Neurons, Cells, Cultured (PMID 8143780)
- Lithium inhibits the reaction [[Colchicine results in increased activity of CASP3 protein] which results in increased apoptotic process], in Cerebellum, Neurons, Cells, Cultured (PMID 15005753)
- Lithium inhibits the reaction [Colchicine results in increased apoptotic process], in Cerebellum, Neurons, Cells, Cultured (PMID 15005753)
- Lithium inhibits the reaction [Ketamine results in increased apoptotic process], in Hippocampus (PMID 40024338)
- Lithium inhibits the reaction [Ketamine results in increased apoptotic process], in Cerebral Cortex (PMID 40024338)
- Lithium inhibits the reaction [[Ketamine results in increased apoptotic process] which results in increased cleavage of CASP3 protein], in Hippocampus (PMID 40024338)
- Lithium inhibits the reaction [[Ketamine results in increased apoptotic process] which results in increased cleavage of CASP3 protein], in Cerebral Cortex (PMID 40024338)
- Lithium inhibits the reaction [Potassium deficiency results in increased apoptotic process], in Cerebellum, Neurons, Cells, Cultured (PMID 8143780)
- Lithium results in increased apoptotic process, in Cerebellum, Neurons, Cells, Cultured (PMID 8143780)
- Lithium inhibits the reaction [Ketamine results in decreased axon extension], in Fetus, Cerebral Cortex, Neurons, Cells, Cultured (PMID 40024338)
- Dexamethasone promotes the reaction [[[Lithium co-treated with Pilocarpine] affects calcium ion homeostasis] which results in decreased abundance of Calcium], in Serum (PMID 35595036)
- Dexamethasone promotes the reaction [[[Lithium co-treated with Pilocarpine] affects calcium ion homeostasis] which results in increased abundance of Calcium], in Hippocampus (PMID 35595036)
- [Lithium co-treated with Pilocarpine] affects calcium ion homeostasis, in Hippocampus (PMID 35595036)
- [Lithium co-treated with Pilocarpine] affects calcium ion homeostasis, in Serum (PMID 35595036)
- [[Lithium co-treated with Pilocarpine] affects calcium ion homeostasis] which results in decreased abundance of Calcium, in Serum (PMID 35595036)
- [[Lithium co-treated with Pilocarpine] affects calcium ion homeostasis] which results in increased abundance of Calcium, in Hippocampus (PMID 35595036)
- Buthionine Sulfoximine inhibits the reaction [[Lithium co-treated with Valproic Acid] inhibits the reaction [Hydrogen Peroxide results in increased cell death]], in Cerebral Cortex, Cells, Cultured (PMID 17184924)
- Ethacrynic Acid inhibits the reaction [Lithium inhibits the reaction [Hydrogen Peroxide results in increased cell death]], in Cerebral Cortex, Cells, Cultured (PMID 18082333)
- [Lithium co-treated with Valproic Acid] inhibits the reaction [Hydrogen Peroxide results in increased cell death], in Cerebral Cortex, Cells, Cultured (PMID 17184924)
- [[Lithium co-treated with Valproic Acid] results in increased abundance of Glutathione] inhibits the reaction [Hydrogen Peroxide results in increased cell death], in Cerebral Cortex, Cells, Cultured (PMID 17184924)
- Lithium inhibits the reaction [Adenosine Triphosphate results in increased cell death], in Hippocampus (PMID 17479365)
- Lithium inhibits the reaction [Hydrogen Peroxide results in increased cell death], in Cerebral Cortex, Cells, Cultured (PMID 18082333)
- Lithium promotes the reaction [Valproic Acid inhibits the reaction [Adenosine Triphosphate results in increased cell death]], in Hippocampus (PMID 17479365)
- [Lithium results in increased expression of BCL2 protein] inhibits the reaction [APP protein alternative form results in increased cell death], in PC12 Cells (PMID 10762662)
- Cyclosporine inhibits the reaction [Lithium results in increased cell population proliferation], in Neuroglia, Cell Line (PMID 21711903)
- Lithium results in increased cell population proliferation, in Neuroglia, Cell Line (PMID 21711903)
- Lithium results in increased cell population proliferation, in Brain (PMID 15581403)
- Calcium affects the reaction [Lithium results in increased chemical synaptic transmission], in Hippocampus (PMID 9749771)
- Lithium inhibits the reaction [Pilocarpine results in decreased chemical synaptic transmission], in Hippocampus (PMID 2175856)
- Lithium results in increased chemical synaptic transmission, in CA1 Region, Hippocampal (PMID 9145795)
- Lithium results in increased chemical synaptic transmission, in Hippocampus (PMID 9749771)
- Phorbol 12,13-Dibutyrate inhibits the reaction [Lithium inhibits the reaction [Pilocarpine results in decreased chemical synaptic transmission]], in Hippocampus (PMID 2175856)
- [Sphingosine co-treated with 1-(5-Isoquinolinesulfonyl)-2-Methylpiperazine] inhibits the reaction [Lithium inhibits the reaction [Pilocarpine results in decreased chemical synaptic transmission]], in Hippocampus (PMID 2175856)
- Acetylcysteine inhibits the reaction [[Lithium Carbonate results in increased abundance of Lithium] which results in increased collagen fibril organization], in Heart Ventricles (PMID 31928237)
- [Lithium Carbonate results in increased abundance of Lithium] which results in increased collagen fibril organization, in Heart Ventricles (PMID 31928237)
- Lithium inhibits the reaction [Ketamine results in decreased dendrite extension], in Fetus, Cerebral Cortex, Neurons, Cells, Cultured (PMID 40024338)
- 8-Hydroxy-2'-Deoxyguanosine inhibits the reaction [[Lithium Carbonate results in increased DNA modification] which results in increased abundance of Lithium], in Heart Ventricles (PMID 31928237)
- Acetylcysteine inhibits the reaction [8-Hydroxy-2'-Deoxyguanosine inhibits the reaction [[Lithium Carbonate results in increased DNA modification] which results in increased abundance of Lithium]], in Heart Ventricles (PMID 31928237)
- [Lithium Carbonate results in increased abundance of Lithium] which results in increased DNA modification, in Heart Ventricles (PMID 31928237)
- Lithium inhibits the reaction [Digoxin promotes the reaction [p-Methoxy-N-methylphenethylamine results in increased histamine secretion mediated by immunoglobulin]], in Peritoneum, Mast Cells, Cells, Cultured (PMID 7682972)
- Lithium inhibits the reaction [Ouabain promotes the reaction [p-Methoxy-N-methylphenethylamine results in increased histamine secretion mediated by immunoglobulin]], in Peritoneum, Mast Cells, Cells, Cultured (PMID 7682972)
- Lithium inhibits the reaction [Ketamine affects learning] (PMID 40024338)
- [Lithium co-treated with LHB protein] results in increased Leydig cell differentiation, in Adult Germline Stem Cells (PMID 33774092)
- [[Lithium co-treated with LHB protein] results in increased Leydig cell differentiation] which results in increased testosterone secretion, in Adult Germline Stem Cells (PMID 33774092)
- perfluorododecanoic acid inhibits the reaction [[Lithium co-treated with LHB protein] results in increased Leydig cell differentiation], in Adult Germline Stem Cells (PMID 33774092)
- perfluorododecanoic acid inhibits the reaction [[[Lithium co-treated with LHB protein] results in increased Leydig cell differentiation] which results in increased testosterone secretion], in Adult Germline Stem Cells (PMID 33774092)
- Lithium results in decreased membrane lipid catabolic process, in Liver (PMID 12525082)
- Lithium results in increased membrane lipid catabolic process, in Liver (PMID 12525082)
- arachidonylcyclopropylamide promotes the reaction [[Lithium Chloride results in increased abundance of Lithium] which results in decreased memory], in Hippocampus (PMID 31715133)
- [Lithium Chloride results in increased abundance of Lithium] promotes the reaction [arachidonylcyclopropylamide results in decreased memory], in Hippocampus (PMID 31715133)
- [Lithium Chloride results in increased abundance of Lithium] which results in decreased memory, in Hippocampus (PMID 31715133)
- Lithium inhibits the reaction [Ketamine affects memory] (PMID 40024338)
- Lithium results in increased mesenchymal cell differentiation involved in kidney development, in Kidney, Mesoderm, Microphysiological Systems (PMID 17329570)
- Lithium results in increased positive regulation of phosphate transmembrane transport, in Mammary Glands, Animal (PMID 8845141)
- [Dexamethasone results in increased response to chemical] affects the susceptibility to [Lithium co-treated with Pilocarpine] (PMID 35595036)
- Lithium results in decreased response to oxidative stress, in Cerebral Cortex, Cells, Cultured (PMID 18082333)
- [Lithium co-treated with Pilocarpine] affects sodium ion homeostasis, in Serum (PMID 35595036)
- [[Lithium co-treated with Pilocarpine] affects sodium ion homeostasis] which results in increased abundance of Sodium, in Serum (PMID 35595036)
- [Lithium co-treated with LHB protein] results in increased testosterone secretion, in Adult Germline Stem Cells (PMID 33774092)
- perfluorododecanoic acid inhibits the reaction [[Lithium co-treated with LHB protein] results in increased testosterone secretion], in Adult Germline Stem Cells (PMID 33774092)
- Acetylcysteine inhibits the reaction [[Lithium Carbonate results in increased abundance of Lithium] which results in increased vacuole organization], in Myocardium (PMID 31928237)
- [Lithium Carbonate results in increased abundance of Lithium] which results in increased vacuole organization, in Myocardium (PMID 31928237)
- arachidonylcyclopropylamide promotes the reaction [[Lithium Chloride results in increased abundance of Lithium] which results in decreased visual learning], in Hippocampus (PMID 31715133)
- [Lithium Chloride results in increased abundance of Lithium] promotes the reaction [arachidonylcyclopropylamide results in decreased visual learning], in Hippocampus (PMID 31715133)
- [Lithium Chloride results in increased abundance of Lithium] which results in decreased visual learning, in Hippocampus (PMID 31715133)
